Organism: Streptococcus pneumoniae (strain 70585)

Sub-pathway: 7,8-dihydroneopterin triphosphate from GTP
Step 1 of 1: GTP cyclohydrolase 1, gene folE (SP70585_0350), UniProt C1CB65, EC 3.5.4.16
  GTP + H2O = 7,8-dihydroneopterin 3'-triphosphate + formate + H(+) [RHEA:17473]
  Evidence for the pathway: by sequence model

Pathway: 7,8-dihydroneopterin triphosphate biosynthesis (cofactor biosynthesis) in Streptococcus pneumoniae (strain 70585).
